3-phosphoshikimate 1-carboxyvinyltransferase (gene AROA, UniProt Q6G545, HMDBP12929); also called 5-enolpyruvylshikimate-3-phosphate synthase, EPSP synthase, EPSPS

Organism: Bartonella henselae str. Houston-1
EC: 2.5.1.19
Specific function: Catalyzes the transfer of the enolpyruvyl moiety of phosphoenolpyruvate (PEP) to the 5-hydroxyl of shikimate-3-phosphate (S3P) to produce enolpyruvyl shikimate-3-phosphate and inorganic phosphate.
Domains: EPSP_synthase (PF00275)

Associated metabolites
D-Erythrose; Shikimate-3-phosphate

Pathways
Biosynthesis of amino acids (map01230); Biosynthesis of secondary metabolites (map01110); chorismate biosynthesis; Phenylalanine, tyrosine and tryptophan biosynthesis (map00400)

Gene Ontology
Biological process: cellular amino acid biosynthetic process; aromatic amino acid family biosynthetic process; chorismate biosynthetic process
Cellular component: cytoplasm
Molecular function: 3-phosphoshikimate 1-carboxyvinyltransferase activity

References
PMID 15210978